Mn(2+)-dependent ADP-ribose/CDP-alcohol diphosphatase
Rhea reaction RHEA:86791

Enzyme classification: EC 3.6.1.53, Mn(2+)-dependent ADP-ribose/CDP-alcohol diphosphatase
Equation: CDP-ethanolamine + H2O = phosphoethanolamine + CMP + 2 H(+)
Left side:
- CDP-ethanolamine [CDP-ethanolamine(1−)]: CHEBI:57876; formula C11H19N4O11P2, charge -1; SMILES Nc1ccn([C@@H]2O[C@H](COP(=O)([O-])OP(=O)([O-])OCC[NH3+])[C@@H](O)[C@H]2O)c(=O)n1
- H2O [water]: CHEBI:15377; formula H2O, charge 0; SMILES O
Right side:
- phosphoethanolamine [O-phosphonatoethanaminium(1−)]: CHEBI:58190; formula C2H7NO4P, charge -1; SMILES [NH3+]CCOP(=O)([O-])[O-]
- CMP [cytidine 5'-monophosphate(2−)]: CHEBI:60377; formula C9H12N3O8P, charge -2; SMILES Nc1ccn([C@@H]2O[C@H](COP(=O)([O-])[O-])[C@@H](O)[C@H]2O)c(=O)n1
- 2 x H(+) [hydron]: CHEBI:15378; formula H, charge 1; SMILES [H+]
Reaction SMILES (left to right): NC1=NC(=O)N([C@@H]2O[C@H](COP(=O)([O-])OP(=O)([O-])OCC[NH3+])[C@@H](O)[C@H]2O)C=C1.[H]O[H]>>[NH3+]CCOP(=O)([O-])[O-].NC1=NC(=O)N([C@@H]2O[C@H](COP(=O)([O-])[O-])[C@@H](O)[C@H]2O)C=C1.[H+].[H+]
Status: approved, chemically balanced.

Enzymes curated in Swiss-Prot (7 proteins, 7 organisms):
- Danio rerio (Zebrafish) (Brachydanio rerio): adprm, Manganese-dependent ADP-ribose/CDP-alcohol diphosphatase (Q7T291; experimental; PMID:22848751)
- Homo sapiens (Human): ADPRM, Manganese-dependent ADP-ribose/CDP-alcohol diphosphatase (Q3LIE5; experimental; PMID:25692488)
- Rattus norvegicus (Rat): Adprm, Manganese-dependent ADP-ribose/CDP-alcohol diphosphatase (Q5M886; experimental; PMID:18352857)
- Bos taurus (Bovine): ADPRM, Manganese-dependent ADP-ribose/CDP-alcohol diphosphatase (A7YY53; by similarity)
- Mus musculus (Mouse): Adprm, Manganese-dependent ADP-ribose/CDP-alcohol diphosphatase (Q99KS6; by similarity)
- Xenopus laevis (African clawed frog): adprm, Manganese-dependent ADP-ribose/CDP-alcohol diphosphatase (Q7T0Q0; by similarity)
- Xenopus tropicalis (Western clawed frog) (Silurana tropicalis): adprm, Manganese-dependent ADP-ribose/CDP-alcohol diphosphatase (Q66JJ3; by similarity)

Literature: PMID:18352857
